APCS (Homo sapiens): relations recorded in Comparative Toxicogenomics Database
Pathway Commons computed the links between genes from records about chemicals. Many just mean that two genes share a chemical or a treatment in the cited papers.

APCS has its state changed by ABCB1 [PMID 23896426, 25728017]; ABCG2 [PMID 23896426, 37660740]; ALAD [PMID 16341691, 19515364, 20510440, 23896426, 30025905, 30081045]; ALDH2 [PMID 23896426, 28212632]; ATOX1 [PMID 23896426, 32278528]; ATP7A [PMID 11350187, 14985339, 15467011, 15923132, 21336677, 23345593 and 5 more]; ATP7B [PMID 16549536, 23896426, 24368744, 24522273, 32278528]; BACH1 [PMID 23896426, 36096218]; CA1 [PMID 23720494, 23896426]; CLDN3 [PMID 23053666, 23896426]; CLDN4 [PMID 23053666, 23896426]; EGF [PMID 1502195, 23896426]; ESR1 [PMID 23896426, 31689473]; GCLC [PMID 23896426]; GCLM [PMID 23896426, 25728017]; GSTT1 [PMID 23896426, 25728017]; HECTD4 [PMID 23896426, 28212632]; HSPA1B [PMID 16513158, 23896426]; IFNA1 [PMID 16005709, 23896426]; IFNA13 [PMID 16005709, 23896426]; IFNG [PMID 19306086, 23896426]; IL1A [PMID 1502195, 9278552, 23896426]; IL1B [PMID 1502195, 23896426]; IL6 [PMID 16513158, 20471814, 21333594, 23896426]; LEP [PMID 10965932, 23896426].
APCS has its state changed by MCOLN1 [PMID 20864526, 23896426]; MIR182 [PMID 22045813, 23896426]; MIR183 [PMID 22045813, 23896426]; MIR96 [PMID 22045813, 23896426]; MT1A [PMID 22995156, 23896426]; MT2A [PMID 20303360, 21328412, 22005883, 23896426]; MTHFR [PMID 23896426, 24583748]; MYL2 [PMID 23896426, 28212632]; NBDY [PMID 23720494, 23896426]; NGB [PMID 19154338, 23896426]; PPCDC [PMID 23720494, 23896426]; PSEN1 [PMID 21239495, 23896426]; SCO1 [PMID 21563821, 23896426]; SCO2 [PMID 21563821, 23345593, 23896426]; SELENBP1 [PMID 23720494, 23896426]; SLC11A2 [PMID 12388109, 19306086, 22562489, 23896426, 25483413, 28904291]; SLC30A1 [PMID 18615482, 23896426]; SLC30A2 [PMID 17065149, 17126599, 17349999, 19494234, 19496757, 23896426]; SLC30A3 [PMID 17349999, 23896426]; SLC30A5 [PMID 17234632, 23896426]; SLC30A8 [PMID 16984975, 23896426]; SLC31A1 [PMID 23896426, 25594011, 32278528]; SLC31A2 [PMID 23896426, 24522273]; SLC39A1 [PMID 11301334, 12888280, 14525987, 15322118, 17126599, 23896426 and 1 more]; SLC39A14 [PMID 23896426, 28904291].
APCS has its state changed by SLC39A4 [PMID 12801924, 14709598, 15322118, 17126599, 17202136, 23896426]; SLC39A6 [PMID 12839489, 17126599, 18272141, 23896426]; SLC39A8 [PMID 18390834, 22345571, 23896426, 26102734, 34822840]; SLC47A1 [PMID 23896426, 27871888]; SLC47A2 [PMID 23896426, 27871888]; SLC4A7 [PMID 17687451, 23896426]; SLC8A1 [PMID 1374913, 8021246, 8114934, 10329968, 12406570, 20298697 and 2 more]; SMIM1 [PMID 23720494, 23896426]; STIM1 [PMID 23896426, 24953315]; TNF [PMID 7532385, 16513158, 19306086, 22345571, 23896426]; TRPC1 [PMID 23896426, 24953315]; TRPM7 [PMID 23896426, 30770447, 32080757]; TRPV5 [PMID 23896426, 23968883]; TRPV6 [PMID 21146870, 23896426, 23968883]; VDR [PMID 19515364, 20692022, 23433214, 23896426].
APCS is affected by 17beta-estradiol [PMID 20106945]; 2,3,7,8-tetrachlorodibenzodioxine [PMID 16054898, 18796159, 19692669, 20106945, 21215274, 21724226 and 3 more]; Arsenic [PMID 25304211]; CGP 52608 [PMID 28238834]; Copper; N-Nitrosopyrrolidine [PMID 32234424]; O-methyleugenol [PMID 32234424]; Zinc deficiency; aflatoxin B1 [PMID 19770486, 20106945, 22100608, 27153756]; benzo[a]pyrene [PMID 19770486, 20106945, 21715664, 27901495, 32234424]; bisphenol A [PMID 31601247]; cadmium atom; cocaine [PMID 12714198]; cyclosporin A [PMID 20106945, 27989131]; fulvestrant [PMID 31601247]; gemcitabine [PMID 20531411]; heparin [PMID 17162433]; lead(0); lipopolysaccharide [PMID 9205823]; nickel atom; paracetamol [PMID 29067470]; sodium arsenite [PMID 29301061]; tamoxifen [PMID 11156862]; titanium dioxide [PMID 34973136]; troglitazone [PMID 25572481].
APCS is affected by valsartan [PMID 16129801].
APCS is in a complex with RORA.